ILK: innate immunity interactions
Curated in InnateDB. Organism: Homo sapiens.

- ILK interacts with CASP8 (physical association). coimmunoprecipitation, promyelocytic leukemia cell, PMID 16936772
- ILK interacts with CASP9 (physical association). coimmunoprecipitation, promyelocytic leukemia cell, PMID 16936772
- Phosphorylation of ILK by PAK1 (phosphorylation; PAK1 as enzyme, ILK as enzyme target). protein kinase assay, PMID 17420447
- RICTOR interacts with ILK (physical association). anti tag coimmunoprecipitation, kidney cell line, PMID 18327965; coimmunoprecipitation, epithelial cell, cervical cancer cell line, PMID 18339839; anti tag coimmunoprecipitation, kidney cell line, PMID 18339839; affinity chromatography technology, PMID 18339839